Type: peptide

Targets:
- CXCR2 [Cxcr2] (agonist, full agonist; pKi 8.8; mouse; PMID 7961909)
- CXCR2 [Cxcr2] (agonist, full agonist; pKi 7.2; mouse; PMID 7961909)

Ligand: CXCL1